# Histone-lysine N-methyltransferase setd3 (gene SETD3, UniProt Q86TU7, HMDBP11950, locus 14q32.2); also called SET domain-containing protein 3

Organism: Homo sapiens
EC: 2.1.1.85
Specific function: Histone methyltransferase that methylates 'Lys-36' of histone H3 (H3K36me). H3 'Lys-36' methylation represents a specific tag for epigenetic transcriptional activation (By similarity).
Domains: Rubis-subs-bind (PF09273)

## Reactions
S-Adenosylmethionine + L-lysine-[histone] = S-Adenosylhomocysteine + N(6)-methyl-L-lysine-[histone] (experimental data)

## Associated metabolites
S-Adenosylmethionine; S-Adenosylhomocysteine

## Gene Ontology
Biological process: peptidyl-lysine trimethylation; peptidyl-lysine monomethylation; peptidyl-lysine dimethylation; positive regulation of transcription, DNA-dependent; transcription, DNA-dependent
Cellular component: nucleus
Molecular function: transcription coactivator activity; histone methyltransferase activity (H3-K36 specific)